# Cuauchichicine
KEGG compound C08672
Also called: Veatchine,15-deoxy-16,17-dihydro-15-oxo-, (16-beta,20S)-

## Properties
Formula: C22H33NO2
Exact mass: 343.2511
Mol weight: 343.50

## Classification
Phytochemical compounds > Alkaloids > Alkaloids derived by amination reactions > Terpenoid alkaloids

## Cross-references
CAS: 545-60-8
PubChem: 10865
ChEBI: 3934
KNApSAcK: C00001628
J-GLOBAL: J40.305I
